Organism: Cronobacter sakazakii (strain ATCC BAA-894) (Enterobacter sakazakii)

Sub-pathway: 2-dehydro-3-deoxy-D-gluconate from pectin
Step 4 of 5: 4-deoxy-L-threo-5-hexosulose-uronate ketol-isomerase, gene kduI (ESA_00137), UniProt A7MPJ5, EC 5.3.1.17
  5-dehydro-4-deoxy-D-glucuronate = 3-deoxy-D-glycero-2,5-hexodiulosonate [RHEA:23896]
  Cofactors: Zn(2+)
  Evidence for the pathway: by sequence model

Pathway: pectin degradation (glycan metabolism) in Cronobacter sakazakii (strain ATCC BAA-894) (Enterobacter sakazakii).
